GluN2A
Class: ligand-gated ion channel
Family: Ionotropic glutamate receptors
Genes: human GRIN2A; mouse Grin2a; rat Grin2a

Ligands:
Endogenous: D-aspartic acid (agonist, non-selective; human; GluN2D > GluN2C = GluN2B > GluN2A)
Endogenous: D-serine (agonist, non-selective; human; GluN2D > GluN2C > GluN2B > GluN2A)
Endogenous: L-aspartic acid (agonist, non-selective; human; GluN2D = GluN2B > GluN2C = GluN2A)
Endogenous: glycine (agonist, non-selective; human; GluN2D > GluN2C > GluN2B > GluN2A)
Approved drug: amantadine (channel blocker, non-selective; human; GluN2C = GluN2D ≥ GluN2B ≥ GluN2A)
Approved drug: ketamine (channel blocker, non-selective; human)
(+)-HA966 (agonist, partial agonist, non-selective; human; GluN2B > GluN2A)
(RS)-(tetrazol-5-yl)glycine (agonist, full agonist, non-selective; human; GluN2D > GluN2C = GluN2B > GluN2A)
NMDA (agonist, full agonist, non-selective; human; GluN2D > GluN2C > GluN2B > GluN2A)
[3H]glycine (agonist, non-selective; human)
homoquinolinic acid (agonist, full agonist, non-selective; human; GluN2B ≥ GluN2A ≥ GluN2D > GluN2C; partial agonist at GluN2A and GluN2C)
NYX-2925 (allosteric modulator, positive, selective; pEC50 10.3; human; PMID 29099938)
SAGE-718 (allosteric modulator, positive; pEC50 7.1; human; PMID 35785990)
TCN-201 (allosteric modulator, negative; pIC50 7.0; human; PMID 22553026)
TCN-213 (allosteric modulator, negative; pIC50 6.3; rat; PMID 22022974)
plazinemdor (allosteric modulator, positive; pEC50 6.4; human)
5,7-dichlorokynurenic acid (antagonist, selective; human)
CGP37849 (antagonist, selective; human)
GV196771A (antagonist, selective; human)
L689560 (antagonist, selective; human)
L701324 (antagonist, selective; human)
LY233053 (antagonist, selective; human)
NVP-AAM077 (antagonist, selective; human; GluN2A > GluN2B (human), but weakly selective for rat GluN2A versus GluN2B; PMID 11909726, 14718249, 16778008, 16452656)
UBP141 (antagonist, selective; human; GluN2D ≥ GluN2C > GluN2A ≥ GluN2B; PMID 15801853)
[3H]CGP39653 (antagonist, non-selective; human)
[3H]CGP61594 (antagonist, non-selective; human; [3H]CGP61594 is a photoaffinity ligand)
[3H]CGS19755 (antagonist, non-selective; human)
[3H]CPP (antagonist, non-selective; human)
[3H]L689560 (antagonist, non-selective; human)
[3H]MDL105519 (antagonist, non-selective; human)
conantokin-G (antagonist, selective; human; GluN2B > GluN2D = GluN2C = GluN2A)
d-AP5 (antagonist, selective; human)
d-CCPene (antagonist, selective; human; GluN2A = GluN2B > GluN2C = GluN2D)
selfotel (antagonist, selective; human)
Mg2+ (channel blocker, non-selective; human; GluN2A = GluN2B > GluN2C = GluN2D)
N1-dansyl-spermine (channel blocker, non-selective; human; GluN2A = GluN2B >> GluN2C = GluN2D)
[3H]dizocilpine (channel blocker, non-selective; human)
dizocilpine (channel blocker, non-selective; human)
phencyclidine (channel blocker, non-selective; human)